Integrins in the Trabecular Meshwork
The Role of Integrins in the Trabecular Meshwork. Debjani Gagen, et al. J Ocul Pharmacol Ther. 2014 Mar 1;30(2-3):110-120. PMC3991962, F4

Collaboration between integrins, growth factors, and GFRs. (A) Integrins and GFRs can activate the same signaling pathways independent of each other. The Ras-MAPK pathway is illustrated as an example of a GFR pathway that can be amplified by independent integrin signaling. (B) Integrins and unoccupied GFRs can physically interact with each other via bridges formed by cytoplasmic adaptor proteins that cluster the 2 types of receptors together. The clustering of GFRs leads to receptor transactivation and phosphorylation (green stars) of key residues in the GFR cytoplasmic domains followed by induction of the GF signaling pathway. Examples of this scenario include EGFR, PDGFR, VEGFR2, or IGFR interacting with αvβ3 integrins. (C) Soluble GFs, for example, FGF-1 or IGF-1, can bind both integrins and their cognate receptors, thus coupling the 2 receptor types. As discussed above, this clustering leads to transactivation and induction of GF signaling pathways. (D) Certain GFs, such as VEGF-A and angiopoietins 1 and 2, are able to bind integrins independent of their cognate receptors and activate specific signaling pathways.

Possible Homo sapiens genes, matched automatically to the figure's text: MAPK14, KRAS, RAF1, ARAF, MAPK13, BRAF, MAPK11, NRAS, HRAS, MAP2K2, MAP2K1, MAPK10, MAPK8, MAPK1, MAPK3, MAPK9, MAPK12
